EC 2.4.1.354: (R)-mandelonitrile beta-glucosyltransferase (BRENDA)
Reaction: UDP-alpha-D-glucose + (R)-mandelonitrile = UDP + (R)-Prunasin
Class: Transferases > Glycosyltransferases > Hexosyltransferases
Synonyms: UGT85A19
MetaCyc pathways: prunasin and amygdalin biosynthesis

Protein:
- Prunus dulcis [Franks 2008]

Natural substrates and products:
- enzyme stereoselctively glucosylates R-mandelonitrile to produce prunasin; Prunus dulcis [Franks 2008]
- UDP-alpha-D-glucose + (R)-mandelonitrile -> UDP + (R)-prunasin; Prunus dulcis [Franks 2008]

Source tissue:
- kernel (enzyme accumulates to higher levels in the bitter types); Prunus dulcis [Franks 2008]
- seed (protein and the encoding transcript are most concentrated in seed coat); Prunus dulcis [Franks 2008]

Names used:
- UGT85A19; Prunus dulcis [Franks 2008]

References:
[Franks 2008] Franks, T.; Yadollahi, A.; Wirthensohn, M.; Guerin, J.; Kaiser, B.; Sedgley, M.; Ford, C. A seed coat cyanohydrin glucosyltransferase is associated with bitterness in almond (Prunus dulcis) kernels (2008), Funct. Plant Biol., 35, 236-246 .